Text mining of the figure suggests these Homo sapiens genes: CYCS, DUSP1, JUN, FOS, TF, IL6, SP1, LDLR, CCL3
Text mining of the figure suggests these Mus musculus genes: Cycs, Dusp1, Jun, Fos, Il6, nr, Sp1, Ldlr, Ccl3, Myc

Caption: (A) Gene regulation by peroxisome proliferators (PPARs): the most significant pathway from Crohn’s disease (CD). Figure output from the Biocarta Database. (B) Biological network obtained from Pathway Miner at fold change =1.5 (Biocarta Database) for genes differentially regulated in the CD patients. The scale at the bottom of the figures shows the degree of regulation undergone by the individual genes. The thickness of the edges (connecting bars) depicts the number of pathways in which the respective genes are seen to interact. Greater thickness depicts gene interaction in more pathways.
Paper: Genome-wide gene expression analysis for target genes to differentiate patients with intestinal tuberculosis and Crohn’s disease and discriminative value of FOXP3 mRNA expression. Vineet Ahuja, et al. Gastroenterol Rep (Oxf). 2016 Feb;4(1):59-67. PMC4760064, F3
Pathway figure: Gene regulation by peroxisome proliferators (PPARs): the most significant pathway from Crohn’s disease (CD)
